Heparan sulfate glucosamine 3-O-sulfotransferase 1 (gene HS3ST1, UniProt O14792, HMDBP00343, locus 4p16); also called 3-OST-1, Heparan sulfate 3-O-sulfotransferase 1, Heparan sulfate D-glucosaminyl 3-O-sulfotransferase 1, h3-OST-1

Organism: Homo sapiens
Type: enzyme
EC: 2.8.2.23
Location: Golgi apparatus lumen (Probable)
General function: Involved in sulfotransferase activity
Specific function: Sulfotransferase that utilizes 3'-phospho-5'-adenylyl sulfate (PAPS) to catalyze the transfer of a sulfo group to position 3 of glucosamine residues in heparan. Catalyzes the rate limiting step in the biosynthesis of heparan sulfate (HSact). This modification is a crucial step in the biosynthesis of anticoagulant heparan sulfate as it completes the structure of the antithrombin pentasaccharide binding site.
Domains: Sulfotransfer_1 (PF00685)

Reactions
Phosphoadenosine phosphosulfate + [heparan sulfate]-glucosamine = Adenosine 3',5'-diphosphate + [heparan sulfate]-glucosamine 3-sulfate (experimental data)

Associated metabolites
Adenosine 3',5'-diphosphate; Phosphoadenosine phosphosulfate

Pathways
Glycosaminoglycan biosynthesis - heparan sulfate / heparin (map00534)

Gene Ontology
Biological process: small molecule metabolic process; carbohydrate metabolic process; glycosaminoglycan biosynthetic process
Cellular component: integral to membrane; Golgi lumen
Function: catalytic activity; transferase activity; transferase activity, transferring sulfur-containing groups; sulfotransferase activity
Molecular function: [heparan sulfate]-glucosamine 3-sulfotransferase 1 activity; sulfotransferase activity

References
PMID 14702039, PMID 15489334, PMID 9988767, PMID 9988768, PMID 9346953, PMID 8900198